Caption: The biosynthetic pathway of monolignols in angiosperm dicots. The pathway intermediates are indicated with underlined numbers. Question marks indicate not-yet-confirmed steps. PAL, Phe ammonia-lyase; C4H, cinnamate 4hydroxylase; C3H, coumarate 3-hydroxylase; F5H, ferulate 5-hydroxylase; and CCR, cinnamoyl-CoA reductase.
Paper: Suppression of O-Methyltransferase Gene by Homologous  Sense Transgene in Quaking Aspen Causes Red-Brown  Wood  Phenotypes. Chung-Jui Tsai, et al. Plant Physiol. 1998 May;117(1):101-112. PMC34993, F1
Pathway figure: The biosynthetic pathway of monolignols in  angiosperm dicots
